MNXR174083: O-glycosyl-oligosaccharide-glycoprotein N-acetylglucosaminyltransferase IV

Reaction: UDP (MNXM1102128) + H(+) (MNXM1) + GLUCOSAMINYL-16-ETCETERA-GALACTOSAMINYL- (MNXM730582) = UDP-N-acetyl-alpha-D-glucosamine (MNXM1104529) + GLUCOSAMINYL-13-N-ETCETERA-GALACTOSAMINY (MNXM730521)
Mass and charge balanced.
EC numbers: 2.4.1.148 (acetylgalactosaminyl-O-glycosyl-glycoprotein beta-1,6-N-acetylglucosaminyltransferase)

The same reaction in each source database:
- ModelSEED rxn17528 (O-glycosyl-oligosaccharide-glycoprotein N-acetylglucosaminyltransferase IV; 2.4.1.148-RXN.c; UDP-N-acetyl-D-glucosamine:N-acetyl-beta-D-glucosaminyl-(1->3)-N-acetyl-D-galactosaminyl-R 6-beta-N-acetyl-D-glucosaminyltransferase; UDP-N-acetyl-D-glucosamine:O-oligosaccharide-glycoprotein (N-acetyl-D-glucosamine to N-acetyl-D-galactosamine of N-acetyl-beta-D-glucosaminyl-1,3-N-acetyl-D-galactosaminyl-R) beta-1,6-N-acetyl-D-glucosaminyltransferase; acetylgalactosaminyl-O-glycosyl-glycoprotein beta-1,6-N-acetylglucosaminyltransferase; core 4 beta6-GalNAc-transferase; core 6beta-GalNAc-transferase B; uridine diphosphoacetylglucosamine-mucin beta(1->6)-acetylglucosaminyltransferase B): UDP-N-acetylglucosamine + GLUCOSAMINYL-13-N-ETCETERA-GALACTOSAMINY = UDP + GLUCOSAMINYL-16-ETCETERA-GALACTOSAMINYL-
